Kdf1 (MGI:MGI:1916323)
Organism: Mus musculus
Type: Gene Ontology causal activity model

Annotated activities:
- Kdf1 has no recorded molecular function [GO_REF:0000015]
- Kdf1 acts causally upstream of or within negative regulation of keratinocyte proliferation (occurs in skin) [PMID 24075906]
- Kdf1 acts causally upstream of or within keratinocyte development (results in development of granular cell of epidermis; results in development of skin) [PMID 24075906]
Other statements:
- Kdf1 (located in cell cortex (part of keratinocyte)) [PMID 24075906]
- Kdf1 (located in cell leading edge (part of keratinocyte)) [PMID 24075906]